Source: MetaCyc pathway diagram

Processes:
1. NAD+ + prephenate => NADH + 4-hydroxyphenylpyruvate + CO2
   catalysed by: NovF; TyrA (inhibited by tyr)
2. 4-hydroxyphenylpyruvate + DMAPP => diphosphate + 3-dimethylallyl-4-hydroxyphenylpyruvate
   catalysed by: NovQ (needs or is activated by Mg2+)
3. O2 + 3-dimethylallyl-4-hydroxyphenylpyruvate => CO2 + 3-dimethylallyl-4-hydroxymandelate
   catalysed by: NovR
4. 3-dimethylallyl-4-hydroxymandelate + O2 => 3-dimethylallyl-4-hydroxybenzoate + CO2 + H2O
   catalysed by: NovR
5. ATP + a NovH peptidyl-carrier protein + tyr => AMP + L-tyrosine-S-[NovH protein] + diphosphate
   catalysed by: NovH
6. H+ + L-tyrosine-S-[NovH protein] + O2 + NADPH => (R)-β-hydroxy-L-tyrosine-S-[NovH protein] + H2O + NADP+
   catalysed by: NovI
7. NADP+ + (R)-β-hydroxy-L-tyrosine-S-[NovH protein] => NADPH + H+ + β-oxo-L-tyrosine-S-[NovH protein]
   catalysed by: β-hydroxy-L-tyrosine-[NovH] dehydrogenase (NovK, NovJ)
8. NADPH + H+ + O2 + β-oxo-L-tyrosine-S-[NovH protein] => H2O + NADP+ + 2'-hydroxy-β-oxo-L-tyrosine-S-[NovH protein]
9. 2'-hydroxy-β-oxo-L-tyrosine-S-[NovH protein] => 3-amino-4,7-dihydroxy-coumarin + H+ + a NovH peptidyl-carrier protein
10. 3-dimethylallyl-4-hydroxybenzoate + 3-amino-4,7-dihydroxy-coumarin + ATP => diphosphate + 8-demethylnovobiocic acid + AMP + H+
   catalysed by: NovL
11. SAM + 8-demethylnovobiocic acid => novobiocic acid + H+ + SAH
   catalysed by: NovO
12. dTDP-4-O-demethyl-β-L-noviose + novobiocic acid => H+ + dTDP + demethyldecarbamoyl novobiocin
   catalysed by: NovM (needs or is activated by Mn2+) (inhibited by dTDP-β-L-rhamnose)
13. demethyldecarbamoyl novobiocin + SAM => SAH + H+ + decarbamoylnovobiocin
   catalysed by: NovP
14. decarbamoylnovobiocin + carbamoyl phosphate => phosphate + novobiocin
   catalysed by: NovN (needs or is activated by Mg2+, ATP)
15. α-D-glucopyranose 1-phosphate + H+ + dTTP <=> dTDP-α-D-glucose + diphosphate
   catalysed by: OleS; glucose-1-phosphate thymidylyltransferase; MtmD; RfbA; DnmL; Gtt; RffH; RmlA; RfbA (needs or is activated by Mg2+) (inhibited by UDP-D-glucose, dTDP-β-L-rhamnose, diphosphate, dTDP-α-D-glucose); NovV; JadQ; MegL; GerD
16. dTDP-α-D-glucose => H2O + dTDP-4-dehydro-6-deoxy-α-D-glucopyranose
   catalysed by: DesIV; RmlB; RffG; Gdh (needs or is activated by NAD+); dTDP-glucose 4,6-dehydratase; dTDP-glucose-4,6-dehydratase; OleE; JadT; NovT; GerE; RfbB (needs or is activated by NAD+) (inhibited by TDP-6-deoxy-D-glucose, R'C(R)SH); Gdh (needs or is activated by NAD+) (inhibited by dTTP, dTDP); MtmE; DnmM; MegM; RavE
17. dTDP-4-dehydro-6-deoxy-α-D-glucopyranose => dTDP-4-dehydro-β-L-rhamnose
   catalysed by: DnmU; NovW; RfbC; Epi; dTDP-4-dehydro-6-deoxy-glucose-3,5-epimerase
18. dTDP-4-dehydro-β-L-rhamnose + SAM => SAH + dTDP-4-dehydro-5-methyl-β-L-rhamnose + H+
   catalysed by: NovU
19. dTDP-4-O-demethyl-β-L-noviose + NAD+ => H+ + NADH + dTDP-4-dehydro-5-methyl-β-L-rhamnose
   catalysed by: NovS

The pathway described above is: novobiocin biosynthesis

Identifier: PWY-7287
